Reaction: NAD+ + trans-Cinnamyl-myo-inositol <-> Unknown + NADH + H+ (SABIO-RK)

Bacillus subtilis: inositol 2-dehydrogenase (EC 1.1.1.18), iolG (P26935). Source: Probing the promiscuous active site of myo-inositol dehydrogenase using synthetic substrates, homology modeling, and active site modification (PMID 17539607).
  NAD+ + trans-Cinnamyl-myo-inositol => Unknown + H+ + NADH; rate law Michaelis-Menten; recombinant; pH 9, 25 °C; Vmax 5e-05 ± 1.667e-06 mol s^-1 g^-1, Km(trans-Cinnamyl-myo-inositol) 0.013 ± 0.001 M, concentration(NAD+) 0.0005 M